Text mining of the figure suggests these Homo sapiens genes: PDHX, DLD, PDHB, PDHA2, PDHA1, DLAT, PC

Caption: Metabolism of [1-13C]pyruvate. Flux through PDH leads to production of 13CO2, but there are 3 other possible sources in a single turn of the TCA cycle. After carboxylation by PC, the 13C label can become symmetrized by exchange between malate and fumarate (faded circle). Subsequent flux through the malic enzyme produces 13CO2 but the fractional enrichment has a maximal value of 50%. Alternatively, after carboxylation, a forward turn of the TCA cycle could eliminate a 13CO2 at the step of isocitrate dehydrogenase (shaded circle). This pathway could have a maximal enrichment equal to the exogenous pyruvate. Finally, after symmetrization at fumarate, a forward turn of the TCA cycle could produce a 13CO2 at α-ketoglutarate dehydrogenase.
Paper: Propionate stimulates pyruvate oxidation in the presence of acetate. Colin Purmal, et al. Am J Physiol Heart Circ Physiol. 2014 Oct 15;307(8):H1134-H1141. PMC4200343, F3
Pathway figure: Metabolism of [1-13C]pyruvate
